MNXR162339: Transport of ProGlnPro, Extracellular

Reaction: PMF [side 1] + Prolyl-Glutaminyl-Proline [side 1] = PMF [side 2] + Prolyl-Glutaminyl-Proline [side 2]
Mass and charge balanced. Transport between compartments.
Compounds:
- PMF (MNXM01; mnx:PMF), H, charge 1, SMILES [H+]
- Prolyl-Glutaminyl-Proline (MNXM744854; biggM:proglnpro), C15H24N4O5, charge 0, SMILES NC(=O)CC[C@H](NC(=O)C1CCCN1)C(=O)N1CCC[C@H]1C(=O)O

The same reaction in each source database:
- BiGG PROGLNPROt (Transport of ProGlnPro, Extracellular): H+ [cytosol] + Prolyl-Glutaminyl-Proline [cytosol] = H+ [extracellular] + Prolyl-Glutaminyl-Proline [extracellular]
- VMH PROGLNPROt: h [extracellular] + Prolyl-Glutaminyl-Proline [extracellular] => h [cytosol] + Prolyl-Glutaminyl-Proline [cytosol]
